16(R)-HETE (cpd10475) in ModelSEED biochemistry

formula C20H31O3, charge -1, mass 319.0; SMILES CCCC[C@@H](O)/C=C\C/C=C\C/C=C\C/C=C\CCCC(=O)[O-]; InChIKey JEKNPVYFNMZRJG-STHMYGMFSA-M

Synonyms: (16R)-hydroxyarachidonate; (5Z,8Z,11Z,14Z)-(16R)-16-Hydroxyeicosa-5,8,11,14-tetraenoic acid; (5Z,8Z,11Z,14Z)-(16R)-16-Hydroxyicosa-5,8,11,14-tetraenoic acid; (5Z,8Z,11Z,14Z,16R)-16-hydroxyeicosa-5,8,11,14-tetraenoate; (5Z,8Z,11Z,14Z,16R)-16-hydroxyicosa-5,8,11,14-tetraenoate; 16(R)-hydroxy-(5Z,8Z,11Z,14Z)-eicosatetraenoate

KEGG C14778; MetaCyc CPD-24574; ChEBI 137166

Formed in:
- NADPH + O2 + H+ + Arachidonate => H2O + NADP + 16(R)-HETE (rxn04860, EC 1.14.14.1)
- O2 + Arachidonate + reduced [NADPH--hemoprotein reductase] <=> H2O + H+ + 16(R)-HETE + oxidized [NADPH--hemoprotein reductase] (rxn53471)